AIRE (autoimmune regulator)
Signalling relations curated in SPIKE. Organism: Homo sapiens.

Interacts with: LMNB2 (IP) [PMID 20085707]; SLK [PMID 17474147]; NUP93 (IP) [PMID 20085707]; DDX5 (IP) [PMID 20085707]; AHSA1 [PMID 17474147]; RAD21 (IP) [PMID 20085707]; CRK [PMID 17474147]; ABL1 [PMID 17474147]; TRIM28 (IP) [PMID 20085707]; SRC [PMID 17474147]; GRB2 [PMID 17474147]; FYN [PMID 17474147]; MTTP [PMID 17474147]; NCK1 [PMID 17474147]; PELP1 (IP) [PMID 20085707]; PIK3R1 [PMID 17474147]; PLCG1 [PMID 17474147]; PRKDC (IP) [PMID 20085707]; H3C2 [PMID 18292755]; NCOA1 [PMID 17474147]